EC 3.1.3.1: alkaline phosphatase (BRENDA) (part 11 of 13)

Zappa, S.; Boudrant, J.; Kantrowitz, E.R. Pyrococcus abyssi alkaline phosphatase: the dimer is the active form (2004), J. Inorg. Biochem., 98, 575-581.
Organisms: Pyrococcus abyssi
Subunits: homodimer (active form of the enzyme); monomer (the enzyme obtained upon removal of the metals is monomeric)
Cloning: expression in Escherichia coli

Marhuenda-Egea, F.C.; Piera-Velaquez, S.; Cadenas, C.; Cadenas, E. Mechanism of adaptation of an atypical alkaline p-nitrophenyl phosphatase from the archaeon Halobacterium salinarum at low-water environments (2002), Biotechnol. Bioeng., 78, 497-502.
Organisms: Halobacterium salinarum, Halobacterium salinarum NRC 36014
Substrates and products: 4-nitrophenyl phosphate + H2O -> 4-nitrophenol + phosphate (hydrolysis of 4-nitrophenylphosphate is nonlinear with time when the enzyme is microinjected into reversed micelles (of hexadecyltrimethylammoniumbromide in cyclohexane, with 1-butanol as cosurfactant) that contain substrate) [Halobacterium salinarum, Halobacterium salinarum NRC 36014]
pH optimum: 7.6 (assay at) [Halobacterium salinarum]
Temperature optimum: 40 °C (assay at) [Halobacterium salinarum]
Names used: alkaline p-nitrophenylphosphate phosphatase [Halobacterium salinarum]

Marhuenda-Egea, F.C.; Piera-Velazquez, S.; Cadenas, C.; Cadenas, E. Kinetic regulation of an alkaline p-nitrophenylphosphate phosphatase from Halobacterium salinarum in low water system by Mn2+ and monovalent cations (2001), FEMS Microbiol. Lett., 198, 111-115.
Organisms: Halobacterium salinarum, Halobacterium salinarum NRC 36014
Substrates and products: 4-nitrophenyl phosphate + H2O -> 4-nitrophenol + phosphate [Halobacterium salinarum, Halobacterium salinarum NRC 36014]
Metals and ions: K+ (the kinetic behaviour is determined by the ratio between concentration of Mn2+ and concentration of Na+ or K+. When the Mn2+ increases and Na+ or K+ decreases, the kinetics show cooperative behaviour) [Halobacterium salinarum]; Mn2+ (the kinetic behaviour is determined by the ratio between concentration of Mn2+ and concentration of Na+ or K+. When the Mn2+ increases and Na+ or K+ decreases, the kinetics show cooperative behaviour) [Halobacterium salinarum]; Na+ (the kinetic behaviour is determined by the ratio between concentration of Mn2+ and concentration of Na+ or K+. When the Mn2+ increases and Na+ or K+ decreases, the kinetics show cooperative behaviour) [Halobacterium salinarum]
KM: 4.7 mM for 4-nitrophenyl phosphate (pH 8.5, 40°C, enzyme in reversed micelles, 384 mM NaCl, without Mn2+) [Halobacterium salinarum]; 4.9 mM for 4-nitrophenyl phosphate (pH 8.5, 40°C, enzyme in reversed micelles, 680 mM NaCl, without Mn2+) [Halobacterium salinarum]; 8.6 mM for 4-nitrophenyl phosphate (pH 8.5, 40°C, enzyme in reversed micelles, 680 mM NaCl, 2.5 mM Mn2+) [Halobacterium salinarum]; 9 mM for 4-nitrophenyl phosphate (pH 8.5, 40°C, enzyme in reversed micelles, 384 mM K+, 2.5 mM MnCl2) [Halobacterium salinarum]; 9.7 mM for 4-nitrophenyl phosphate (pH 8.5, 40°C, enzyme in reversed micelles, 680 mM K+, 2.5 mM MnCl2) [Halobacterium salinarum]; 11.6 mM for 4-nitrophenyl phosphate (pH 8.5, 40°C, enzyme in reversed micelles, 384 mM NaCl, 2.5 mM Mn2+) [Halobacterium salinarum]; 13.9 mM for 4-nitrophenyl phosphate (pH 8.5, 40°C, enzyme in reversed micelles, 192 mM NaCl, 2.5 mM Mn2+) [Halobacterium salinarum]; 14.4 mM for 4-nitrophenyl phosphate (pH 8.5, 40°C, enzyme in reversed micelles, 680 mM NaCl, 5 mM Mn2+) [Halobacterium salinarum]; 16.7 mM for 4-nitrophenyl phosphate (pH 8.5, 40°C, enzyme in reversed micelles, 192 mM NaCl, without Mn2+) [Halobacterium salinarum]; 16.8 mM for 4-nitrophenyl phosphate (pH 8.5, 40°C, enzyme in reversed micelles, 680 mM NaCl, 8 mM Mn2+) [Halobacterium salinarum]; 25.4 mM for 4-nitrophenyl phosphate (pH 8.5, 40°C, enzyme in reversed micelles, 192 mM K+, 2.5 mM MnCl2) [Halobacterium salinarum]
pH optimum: 8.5 (assay at) [Halobacterium salinarum]
Temperature optimum: 40 °C (assay at) [Halobacterium salinarum]
Names used: alkaline p-nitrophenylphosphate phosphatase [Halobacterium salinarum]

Goldman S, Hecht K, Eisenberg H, Mevarech M. Extracellular Ca2(+)-dependent inducible alkaline phosphatase from extremely halophilic archaebacterium Haloarcula marismortui (1990), J. Bacteriol., 172, 7065-7070.
Organisms: Haloarcula marismortui
Substrates and products: 4-nitrophenyl phosphate + H2O -> 4-nitrophenol + phosphate
Metals and ions: Ca2+ (requires Ca2+ and not Zn2+ ions for its activity.Optimal Ca2+ concentration for enzymatic activity is 3.4 mM); KCl (the enzyme is more active in NaCl than with KCl); NaCl (required, the enzyme is more active in NaCl than with KCl)
Inhibitors (-): phosphate
Expression: up-regulated (the enzyme is produced only when the cells are starved of phosphate. No activity can be detected when the phosphate concentration is higher than 0.1 mM, and the highest specific activity is obtained when the minimal medium is completely devoid of phosphate. When the cells are starved of phosphate, the production of the enzyme starts immediately and continues at a constant rate for at least 48 h)
Localisation: extracellular (the enzyme is secreted during phosphate starvation); membrane (the enzyme is secreted during phosphate starvation)
Source tissue: culture medium (the enzyme is secreted during phosphate starvation)
Post-translational modification: glycoprotein
Subunits: x * 160000, SDS-PAGE, the native form of the enzyme is heterogeneous and composed of multiple oligomeric forms
Molecular weight: the enzyme appears as a broad peak at a location corresponding to molecules having molecular masses of 650 to 850 kDa. The native form of the enzyme is heterogeneous and composed of multiple oligomeric forms; 160000 Da (x * 160000, SDS-PAGE, the native form of the enzyme is heterogeneous and composed of multiple oligomeric forms)
pH optimum: 8.5; 9 (assay at)
pH range: 8-9.5 (pH 8.0: about 60% of maximal activity, pH 9.5: about 75% of maximal activity)
Temperature optimum: 25 °C (assay at)
Stability: at 3.5 mM Ca2+, the enzyme is unstable at low NaCl concentrations but its stability increases with the salt concentration. At 32 mM Ca2+ , the enzyme is rather stable even at low NaCl concentrations. Even at 4 M NaCl, the stability of the enzyme depends on the Ca2+ concentration; both calcium ions (in the millimolar range) and NaCl (in the molar range) are required for the stability of the enzyme

Marhuenda-Egea, F.C.; Piera-Velazquez, S.; Cadenas, C.; Cadenas, E. Stability of an extreme halophilic alkaline phosphatase from Halobacterium salinarium in non-conventional medium (2001), J. Biotechnol., 87, 255-261.
Organisms: Halobacterium salinarum
Stability: the enzyme is more stable in reversed micelles of hexadecyltrimethylammonium bromide in cyclohexane, with 1-butanol as co-surfactant than in bulk aqueous solution at 25°C. When the enzyme is dialysed against Mn2+-free buffer it loses all the activity within 90 min in aqueous medium, but it retains approximately 72% of the initial enzymatic activity for 90 min in reversed micelles
Names used: alkaline p-nitrophenylphosphate phosphatase

Arai, S.; Yonezawa, Y.; Ishibashi, M.; Matsumoto, F.; Adachi, M.; Tamada, T.; Tokunaga, H.; Blaber, M.; Tokunaga, M.; Kuroki, R. Structural characteristics of alkaline phosphatase from the moderately halophilic bacterium Halomonas sp. 593 (2014), Acta Crystallogr. Sect. D, 70, 811-820.
Organisms: Halomonas sp.
Protein: B5BP20
Metals and ions: Mg2+ (metal-binding site M3, consisting of residues Asp12, Thr118 and Glu264. Metal-binding site M5 site is composed of at least five chelating O atoms, from the main chain of Gly103, O1 of Asp255 and O2 of Asp257 and two O atoms from water molecules, weakly chelating Mg2+); metal-binding site M4 site is composed of six O atoms from the main chains of Ala45, Lys46, Gly48 and Ser481, the O atom of Ser482 and one water O atom, chelating a metal ion with distances of 2.2-2.7 A; Zn2+ (metal-binding site M1 site consists of residues Asp269, His273 and His461, in which Zn2+ is chelated by three O and two N atoms with distances of 2.12.5 A. In the metal-binding site M2 residues Asp12, Ser65, Asp311 and His312 Zn2+ is chelated by five O atoms and one N atom with distances of 2.0-2.1 A)
Crystal structure: to 2.1 A resolution. The unit cell contains one dimer unit corresponding to the biological unit. The surface of the dimer is substantially more acidic than that of the Vibrio sp. G15-21 alkaline phosphatase dimer, and may enable the solubility of Halomonas sp. alkaline phosphatase under high-salt conditions. The monomer unit of Halomonas sp. alkaline phosphatase forms a substantially larger hydrophobic interior comprising 329 C atoms from completely buried residues compared with Vibrio sp. G15-21 alkaline phosphatase
Cloning: expression in Escherichia coli

Tang, J.B.; Yang, H.M.; Liang, S.J.; Chen, Y.; Mu, Q.J.; Zhang, J.B. Comparative characterization of recombinant ZZ protein-alkaline phosphatase and its application in enzyme immunoassays (2013), Appl. Microbiol. Biotechnol., 97, 153-158.
Organisms: Escherichia coli
Substrates and products: 4-nitrophenyl phosphate + H2O -> 4-nitrophenol + phosphate
KM: 0.29 mM for 4-nitrophenyl phosphate (fusion protein with ZZ protein, pH not specified in the publication, temperature not specified in the publication); 0.29 mM for 4-nitrophenyl phosphate (native enzyme, pH not specified in the publication, temperature not specified in the publication); 0.31 mM for 4-nitrophenyl phosphate (conjugate between enzyme and ZZ protein, pH not specified in the publication, temperature not specified in the publication)
kcat: 285 s-1 for 4-nitrophenyl phosphate (conjugate between enzyme and ZZ protein, pH not specified in the publication, temperature not specified in the publication); 370 s-1 for 4-nitrophenyl phosphate (fusion protein with ZZ protein, pH not specified in the publication, temperature not specified in the publication); 378 s-1 for 4-nitrophenyl phosphate (native enzyme, pH not specified in the publication, temperature not specified in the publication)
Application: analysis (construction o a fusion proein between the ZZ protein, two specific Fc-fragment-binding domains derived from the B-domain of SpA, and alkaline phosphatase. The ZZ-AP fusion retains full parental activities and exhibits an approximately tenfold higher sensitivity than that of ZZ-AP conjugate in enzyme-linked immunosorbent assay. The ZZ-AP fusion is a promising immunoreagent for IgG detection and a potential biolinker between antibodies and reporter enzymes. Compared with the parents, the equilibrium dissociation constant of ZZ-AP conjugate is decreased by 32% and catalytic activity is decreased by 24%)

Satou, Y.; Al-Shawafi, H.A.; Sultana, S.; Makita, S.; Sohda, M.; Oda, K. Disulfide bonds are critical for tissue-nonspecific alkaline phosphatase function revealed by analysis of mutant proteins bearing a C(201)-Y or C(489)-S substitution associated with severe hypophosphatasia (2012), Biochim. Biophys. Acta, 1822, 581-588.
Organisms: Homo sapiens
Protein: ALPL (P05186)
Variants: C201Y (mutation identified in patient diagnosed with perinatal hypophosphatasia. Mutants exhibit a diminished alkaline phosphatase activity in the cells, where a 66 kDa immature form is predominant with a marginal amount of a 80 kDa mature form. The 66 kDa form exists as a monomer in contrast to a dimer form of wild-type. Only a small fraction of the mutant protein reaches cell surface as the 80 kDa mature form, most of the 66 kDa form is found to be endo-beta-N-acetylglucosaminidase H sensitive and rapidly degraded in proteasome following polyubiquitination); C489S (mutation identified in patient diagnosed with perinatal hypophosphatasia. Mutants exhibit a diminished alkaline phosphatase activity in the cells, where a 66 kDa immature form is predominant with a marginal amount of a 80 kDa mature form)
Cloning: transient expression in COS-1 cell
Names used: tissue-nonspecific alkaline phosphatase; TNSALP

Ardecky, R.J.; Bobkova, E.V.; Kiffer-Moreira, T.; Brown, B.; Ganji, S.; Zou, J.; Pass, I.; Narisawa, S.; Iano, F.G.; Rosenstein, C.; Cheltsov, A.; Rascon, J.; Hedrick, M.; Gasior, C.; Forster, A.; Shi, S.; Dahl, R.; Vasile, S.; Su, Y.; Sergienko, E.; Chung, T.D.; Kaunitz, J.; Hoylaerts, M.F.; Pinkerton, A.B. Identification of a selective inhibitor of murine intestinal alkaline phosphatase (ML260) by concurrent ultra-high throughput screening against human and mouse isozymes (2014), Bioorg. Med. Chem. Lett., 24, 1000-1004.
Organisms: Mus musculus
Protein: Iap (P24822)
Inhibitors (-): 2-([(2-oxo-2,3-dihydro-1,3-benzoxazol-6-yl)sulfonyl]amino)-N-(2,5-dimethylphenyl)acetamide (potent inhibitor with good selectivity against both placental and tissue-nonspecific alkaline phosphatase, competitive inhibition. A dose of 10 microM completley inhibits the enzyme expressed by transfected COS-1 cells); N-(3-cyanophenyl)-3-([(2-oxo-2,3-dihydro-1,3-benzoxazol-6-yl)sulfonyl]amino)propanamide (potent inhibitor with good selectivity against both placental and tissue-nonspecific alkaline phosphatase)
Ki: 0.0032 mM for 2-([(2-oxo-2,3-dihydro-1,3-benzoxazol-6-yl)sulfonyl]amino)-N-(2,5-dimethylphenyl)acetamide (pH not specified in the publication, temperature not specified in the publication)
IC50: 0.00054 mM for 2-([(2-oxo-2,3-dihydro-1,3-benzoxazol-6-yl)sulfonyl]amino)-N-(2,5-dimethylphenyl)acetamide (pH not specified in the publication, temperature not specified in the publication); 0.00182 mM for N-(3-cyanophenyl)-3-([(2-oxo-2,3-dihydro-1,3-benzoxazol-6-yl)sulfonyl]amino)propanamide (pH not specified in the publication, temperature not specified in the publication)
Source tissue: duodenum
Names used: IAP; intestinal-type alkaline phosphatase

Makita, S.; Al-Shawafi, H.A.; Sultana, S.; Sohda, M.; Nomura, S.; Oda, K. A dimerization defect caused by a glycine substitution at position 420 by serine in tissue-nonspecific alkaline phosphatase associated with perinatal hypophosphatasia (2012), FEBS J., 279, 4327-4337.
Organisms: Homo sapiens
Protein: ALPL (P05186)
Localisation: cell surface
Variants: G420A (naturally occuring mutant, reported in perinatal and childhood hypophosphatasia. Mutant lacks its alkaline phosphatase activity); G420S (naturally occuring mutant, reported in perinatal and childhood hypophosphatasia. Mutant lacks its alkaline phosphatase activity, although mutant protein is anchored to the cell surface lipid bilayers by glycosylphosphatidylinositol as an 80 kDa mature form bearing complex-type oligosaccharides similar to wild-type. Mutant G420S largely fails to assemble into the homodimer in contrast to wild-type)
Cloning: expression in COS-1 cell
Names used: ALPL; tissue-nonspecific alkaline phosphatase

Chakraborty, S.; Asgeirsson, B.; Minda, R.; Salaye, L.; Frere, J.M.; Rao, B.J. Inhibition of a cold-active alkaline phosphatase by imipenem revealed by in silico modeling of metallo-beta-lactamase active sites (2012), FEBS Lett., 586, 3710-3715.
Organisms: Vibrio sp., Vibrio sp. G15-21
Protein: Q93P54 [Vibrio sp., Vibrio sp. G15-21]
Inhibitors (-): Imipenem (inhibition is time dependent reaching about 98% in 30 min on ice at 1.2 mM and 95% at 0.24 mM) [Vibrio sp.]; not inhibitory: ertapenem, meropenem, ampicillin or penicillin G [Vibrio sp.]
IC50: 0.044 mM for Imipenem (pH 7.0, temperature not specified in the publication) [Vibrio sp.]

Chaudhuri, G.; Chatterjee, S.; Venu-Babu, P.; Ramasamy, K.; Thilagaraj, W.R. Kinetic behaviour of calf intestinal alkaline phosphatase with pNPP (2013), Indian J. Biochem. Biophys., 50, 64-71.
Organisms: Bos taurus
Protein: calf
Substrates and products: 4-nitrophenyl phosphate + H2O -> 4-nitrophenol + phosphate
KM: 0.4 mM for 4-nitrophenyl phosphate (37°C, pH 9.5, glycine-NaOH buffer); 0.76 mM for 4-nitrophenyl phosphate (37°C, pH 11, Tris-HCl buffer)
kcat: 42.55 s-1 for 4-nitrophenyl phosphate (37°C, pH 9.5, glycine-NaOH buffer); 82.98 s-1 for 4-nitrophenyl phosphate (37°C, pH 11, Tris-HCl buffer)
Source tissue: intestine
pH optimum: 9.5 (glycine-NaOH buffer); 11 (Tris-HCl buffer)
Temperature optimum: 45 °C (at pH 11)
Application: analysis (enzyme is capable of precipitating Cu2+ from 50 ppm CuCl2 solution with 64.3% precipitation. Phosphate generated from enzyme-mediated hydrolysis of 4-nitrophenyl phosphate binds with the copper ions)

Pettengill, M.; Robson, S.; Tresenriter, M.; Millan, J.L.; Usheva, A.; Bingham, T.; Belderbos, M.; Bergelson, I.; Burl, S.; Kampmann, B.; Gelinas, L.; Kollmann, T.; Bont, L.; Levy, O. Soluble ecto-5-nucleotidase (5-NT), alkaline phosphatase, and adenosine deaminase (ADA1) activities in neonatal blood favor elevated extracellular adenosine (2013), J. Biol. Chem., 288, 27315-27326.
Organisms: Homo sapiens
Function: physiological function (in neonatal blood plasma, soluble 5'-nucleotidase and alkaline phosphatase mediate conversion of AMP to adenosine, whereas soluble adenosine deaminase catabolizes adenosine to inosine. Newborn blood plasma demonstrates substantially higher adenosine-generating 5'-nucleotidase and alkaline phosphatase activity and lower metabolizing adenosine deaminase activity than adult plasma. Abundant alkaline phosphatase expressed on the surface of circulating neonatal neutrophils is the dominant AMPase on these cells)
Application: medicine (in neonatal blood plasma, soluble 5'-nucleotidase and alkaline phosphatase mediate conversion of AMP to adenosine, whereas soluble adenosine deaminase catabolizes adenosine to inosine. Newborn blood plasma demonstrates substantially higher adenosine-generating 5'-nucleotidase and alkaline phosphatase activity and lower metabolizing adenosine deaminase activity than adult plasma. Abundant alkaline phosphatase expressed on the surface of circulating neonatal neutrophils is the dominant AMPase on these cells)

Lin, H.Y.; Shih, C.Y.; Liu, H.C.; Chang, J.; Chen, Y.L.; Chen, Y.R.; Lin, H.T.; Chang, Y.Y.; Hsu, C.H.; Lin, H.J. Identification and characterization of an extracellular alkaline phosphatase in the marine diatom Phaeodactylum tricornutum (2013), Mar. Biotechnol., 15, 425-436.
Organisms: Phaeodactylum tricornutum, Phaeodactylum tricornutum CCMP632
Metals and ions: Ca2+ (5 mM, 102% of initial activity) [Phaeodactylum tricornutum]; Mg2+ (5 mM, 126% of initial activity) [Phaeodactylum tricornutum]; Mn2+ (5 mM, 133% of initial activity) [Phaeodactylum tricornutum]; enzyme does not require presence of zinc ions [Phaeodactylum tricornutum]
Inhibitors (-): Cd2+ (5 mM, 16% residual activity) [Phaeodactylum tricornutum]; Co2+ (5 mM, 20% residual activity) [Phaeodactylum tricornutum]; Cu2+ (5 mM, 2% residual activity) [Phaeodactylum tricornutum]; EDTA (5 mM, 27% inhibition) [Phaeodactylum tricornutum]; Mo2+ (5 mM, 61% residual activity) [Phaeodactylum tricornutum]; Zn2+ (5 mM, 5% residual activity) [Phaeodactylum tricornutum]
Expression: induction of alkaline phosphatase mRNA transcription is very sensitive to phosphorus availability and population growth [Phaeodactylum tricornutum]
Localisation: extracellular [Phaeodactylum tricornutum]
Subunits: dimer (2 * 68000, SDS-PAGE) [Phaeodactylum tricornutum]
Molecular weight: 68000 Da (2 * 68000, SDS-PAGE) [Phaeodactylum tricornutum]; 148000 Da (gel filtration) [Phaeodactylum tricornutum]
Names used: APase [Phaeodactylum tricornutum]

Golotin, V.; Balabanova, L.; Likhatskaya, G.; Rasskazov, V. Recombinant production and characterization of a highly active alkaline phosphatase from marine bacterium Cobetia marina (2015), Mar. Biotechnol., 17, 130-143.
Organisms: Cobetia marina
Protein: Q1W622
Substrates and products: 4-nitrophenyl phosphate + H2O -> 4-nitrophenol + phosphate
Metals and ions: KCl (0.1-0.2 M of NaCl or KCl, 2fold activation); enzyme does not require the presence of exogenous divalent cations; NaCl (0.1-0.2 M of NaCl or KCl, 2fold activation)
Inhibitors (-): not inhibitory: EDTA
KM: 0.045 mM for 4-nitrophenyl phosphate (25°C, pH 18.0, Tris-HCl buffer); 0.3 mM for 4-nitrophenyl phosphate (25°C, pH 18.0, diethanolamine buffer); 2.9 mM for 4-nitrophenyl phosphate (25°C, pH 10.3, Tris-HCl buffer); 13.2 mM for 4-nitrophenyl phosphate (25°C, pH 10.3, diethanolamine buffer)
kcat: 1500 s-1 for 4-nitrophenyl phosphate (25°C, pH 18.0, Tris-HCl buffer); 3710 s-1 for 4-nitrophenyl phosphate (25°C, pH 10.3, Tris-HCl buffer); 24000 s-1 for 4-nitrophenyl phosphate (25°C, pH 18.0, diethanolamine buffer); 28300 s-1 for 4-nitrophenyl phosphate (25°C, pH 10.3, diethanolamine buffer)
kcat/KM: 1200 mM-1 s-1 for 4-nitrophenyl phosphate (25°C, pH 10.3, Tris-HCl buffer); 2100 mM-1 s-1 for 4-nitrophenyl phosphate (25°C, pH 10.3, diethanolamine buffer); 33000 mM-1 s-1 for 4-nitrophenyl phosphate (25°C, pH 18.0, Tris-HCl buffer); 82000 mM-1 s-1 for 4-nitrophenyl phosphate (25°C, pH 18.0, diethanolamine buffer)
Specific activity: 3800 µmol/min/mg (pH 9.0, 37°C)
Subunits: x * 54370, calculated
Molecular weight: 54370 Da (x * 54370, calculated)
pH optimum: 9.5-10.3
Temperature optimum: 40-50 °C
pI: 4.6 (calculated)
pH stability: 6-11
Thermal stability: 40 °C (half-life 27 min, presence of 2 mM EDTA); 45 °C (half-life 16 min, presence of 2 mM EDTA)
Cloning: expression in Escherichia coli

Boge, G.; Lespilette, M.; Jamet, D.; Jamet, J.L. The relationships between particulate and soluble alkaline phosphatase activities and the concentration of phosphorus dissolved in the seawater of Toulon Bay (NW Mediterranean) (2013), Mar. Pollut. Bull., 74, 413-419.
Organisms: unidentified
Application: environmental protection (monthly analysis of the activities of particulate and soluble phosphatase for 1 year in the coastal ecosystems of the North Western Mediterranean Sea. The mean contribution of the particulate activity increases from 56% at an methyl umbelliferyl phosphate concentration of 30 microM to 77% at 0.04 microM. This particulate activity is negatively correlated with the dissolved inorganic phosphorus concentrations, dissolved organic phosphorus and total dissolved phosphorus concentrations when the activities are related to the seawater volume, chlorophyll a or the protein concentration)

Sultana, S.; Al-Shawafi, H.A.; Makita, S.; Sohda, M.; Amizuka, N.; Takagi, R.; Oda, K. An asparagine at position 417 of tissue-nonspecific alkaline phosphatase is essential for its structure and function as revealed by analysis of the N417S mutation associated with severe hypophosphatasia (2013), Mol. Genet. Metab., 109, 282-288.
Organisms: Homo sapiens
Protein: ALPL (P05186)
Localisation: cell surface
Post-translational modification: glycoprotein (mature form of 80 ka bears complex-type oligosaccharides. The 80 kDa form is sensitive to neuraminidase, but is resistant to treatment with Endo H)
Variants: N417D (mutation abolishes the dimerization without perturbing its cell surface localization); N417E (mutation abolishes the dimerization without perturbing its cell surface localization); N417S (mutation associated with severe hypophosphatasia, mutants lack enzymic activity. Mutant undergoes N-linked oligosaccharide processing and appears on the cell surface similar to wild-type. Mutant fails to assemble into a dimer structure, which is needed for the catalytic function)
Cloning: expression in COS-1 cells and CHO K1 Tet-On cells

Koksharov, M.; Lv, C.; Zhai, X.; Ugarova, N.; Huang, E. Bacillus subtilis alkaline phosphatase IV acquires activity only late at the stationary phase when produced in Escherichia coli. Overexpression and characterization of the recombinant enzyme (2013), Protein Expr. Purif., 90, 186-194.
Organisms: Bacillus subtilis, Bacillus subtilis 168
Protein: phoA (P19406) [Bacillus subtilis, Bacillus subtilis 168]
Substrates and products: 4-nitrophenyl phosphate + H2O -> 4-nitrophenol + phosphate [Bacillus subtilis, Bacillus subtilis 168]
Metals and ions: Co2+ (required. In the absence of Co2+ in the lysis buffer, activity of extracts is only 10% of the normal value) [Bacillus subtilis]
Specific activity: 515 µmol/min/mg (pH 11, 25°C, presence of 0.8-2 M NaCl) [Bacillus subtilis]
Localisation: extracellular [Bacillus subtilis]
Storage: -80°C, stable for at least one month [Bacillus subtilis]; 4°C, cell-free extract, stable for two weeks [Bacillus subtilis]
Cloning: expression in Escherichia coli [Bacillus subtilis]
Purification: buffers need to be supplemented with 0.1 mM CoCl2. If Co2+ is omitted in the lysis buffer, activity of the cell-free extracts is only about 10% of the normal value. Addition of the absent metal to these extracts restores 100% activity, after overnight incubation at 4°C [Bacillus subtilis]
Application: synthesis (overexpression of enzyme in Escherichia coli. After 1 day of growth, when the Escherichia coli culture is near the stationary phase, high amounts of enzyme are produced but the alkaline phosphatase activity in the cell-free extract is near the background level. Further incubation of bacterial culture leads to a tremendous increase in alkaline phosphatase activity which is maximal at the 3rd day of incubation and was 48100 times higher than at the 1st day of growth. Typically, 90-140 mg of active protein is produced in 1 l of culture) [Bacillus subtilis]
Names used: alkaline phosphatase 4 [Bacillus subtilis]; alkaline phosphatase IV [Bacillus subtilis]; PHOA [Bacillus subtilis]

Divya, A.; Santhiagu, A.; Prakash, S. Cloning, expression and characterization of a highly active thermostable alkaline phosphatase from Bacillus licheniformis MTCC 1483 in Escherichia coli BL21 (DE3) (2016), Appl. Biochem. Microbiol., 52, 358-365 .
Organisms: Bacillus licheniformis, Bacillus licheniformis MTCC 1483
Protein: U6A566 [Bacillus licheniformis, Bacillus licheniformis MTCC 1483]
Substrates and products: 4-nitrophenyl phosphate + H2O -> 4-nitrophenol + phosphate [Bacillus licheniformis, Bacillus licheniformis MTCC 1483]; 5'-AMP + H2O -> adenosine + phosphate [Bacillus licheniformis, Bacillus licheniformis MTCC 1483]; alpha-glycerol phosphate + H2O -> glycerol + phosphate [Bacillus licheniformis]; ATP + H2O -> ADP + phosphate [Bacillus licheniformis, Bacillus licheniformis MTCC 1483]; D-glucose 1-phosphate + H2O -> D-glucose + phosphate [Bacillus licheniformis, Bacillus licheniformis MTCC 1483]; D-glucose 6-phosphate + H2O -> D-glucose + phosphate [Bacillus licheniformis, Bacillus licheniformis MTCC 1483]; linear DNA fragment + H2O -> dephosphorylated linear DNA fragment + phosphate (the enzyme has a dephosphorylation efficiency of 92.9% to dephosphorylate linear DNA fragments of plasmid pUC18) [Bacillus licheniformis]
Metals and ions: Ca2+ (115% activity at 5 mM) [Bacillus licheniformis]; Co2+ (108% activity at 5 mM) [Bacillus licheniformis]; Cu2+ (112% activity at 2 mM) [Bacillus licheniformis]; Mg2+ (Mg2+ (5 mM) enhances the enzyme activity by 72%) [Bacillus licheniformis]; Mn2+ (Mn2+ (2 mM) enhances the enzyme activity by 26%) [Bacillus licheniformis]; Zn2+ (118% activity at 5 mM) [Bacillus licheniformis]
Inhibitors (-): Ba2+ (30% residual activity at 5 mM) [Bacillus licheniformis]; Fe2+ (10% residual activity at 5 mM) [Bacillus licheniformis]; Pb2+ (30% residual activity at 5 mM) [Bacillus licheniformis]
KM: 2.96 mM for 4-nitrophenyl phosphate (at pH 10.0 and 50°C) [Bacillus licheniformis]
kcat: 16 s-1 for 4-nitrophenyl phosphate (at pH 10.0 and 50°C) [Bacillus licheniformis]
kcat/KM: 5495 mM-1 s-1 for 4-nitrophenyl phosphate (at pH 10.0 and 50°C) [Bacillus licheniformis]
Subunits: x * 62000, SDS-PAGE [Bacillus licheniformis]; x * 60000, calculated from amino acid sequence [Bacillus licheniformis]
pH optimum: 10 [Bacillus licheniformis]
pH range: 8-12 (more than 60% activity between pH 8.0 and 12.0) [Bacillus licheniformis]
Temperature optimum: 50 °C [Bacillus licheniformis]
pI: 9.1 (calculated from amino acid sequence) [Bacillus licheniformis]
pH stability: 7-13 (the enzyme maintains more than 80% activity after 1 h incubation at pH 7.0-13.0) [Bacillus licheniformis]
Thermal stability: 80 °C (the enzyme retains more than 60% activity at 80?C after 1 h incubation) [Bacillus licheniformis]
Cloning: expressed in Escherichia coli BL21(DE3) cells [Bacillus licheniformis]
Purification: Ni-NTA column chromatography [Bacillus licheniformis]
Names used: APase [Bacillus licheniformis]

Hjoerleifsson, J.G.; Asgeirsson, B. pH-Dependent binding of chloride to a marine alkaline phosphatase affects the catalysis, active site stability, and dimer equilibrium (2017), Biochemistry, 56, 5075-5089 .
Organisms: Vibrio splendidus
Substrates and products: 4-nitrophenyl phosphate + H2O -> 4-nitrophenol + phosphate
Metals and ions: Mg2+ (contains 1 Mg2+ ion); Zn2+ (contains 2 Zn2+ ions)
Activators (+): NaCl (NaCl increases the activity and stability of the enzyme. The effect is pH-dependent in the range of pH 7.0-10.0. The relative increase in activity induced by addition of NaCl is 4fold greater at pH 7.0-8.0 than at pH 9.8. Changing the pH from 8.0 to 10.5 gradually decreases the ionic effect to near no effect at pH 10.5); Sodium acetate (less effective than NaCl in activating the enzyme); Sodium fluoride (less effective than NaCl in activating the enzyme); sodium glutamate (sodium glutamate promotes enzyme activity at up to 200 mM); Sodium nitrate (less effective than NaCl in activating the enzyme)
Inhibitors (-): phosphate (product inhibition)
Ki: 0.015 mM for phosphate (at pH 9.0 and 25°C); 0.022 mM for phosphate (at pH 8.0 and 25°C); 0.095 mM for phosphate (with 0.5 M NaCl, at pH 8.0 and 25°C); 0.164 mM for phosphate (with 0.5 M NaCl, at pH 9.0 and 25°C); 1.46 mM for phosphate (at pH 10.5 and 25°C); 8.64 mM for phosphate (with 0.5 M NaCl, at pH 10.5 and 25°C)
KM: 0.019 mM for 4-nitrophenyl phosphate (at pH 9.0 and 25°C); 0.025 mM for 4-nitrophenyl phosphate (at pH 8.0 and 25°C); 0.026 mM for 4-nitrophenyl phosphate (with 0.5 M NaCl, at pH 8.0 and 25°C); 0.061 mM for 4-nitrophenyl phosphate (with 0.5 M NaCl, at pH 9.0 and 25°C); 0.484 mM for 4-nitrophenyl phosphate (at pH 10.5 and 25°C); 1.48 mM for 4-nitrophenyl phosphate (with 0.5 M NaCl, at pH 10.5 and 25°C)
kcat: 35.6 s-1 for 4-nitrophenyl phosphate (at pH 8.0 and 25°C); 80 s-1 for 4-nitrophenyl phosphate (at pH 10.5 and 25°C); 99 s-1 for 4-nitrophenyl phosphate (with 0.5 M NaCl, at pH 10.5 and 25°C); 102 s-1 for 4-nitrophenyl phosphate (at pH 9.0 and 25°C); 145 s-1 for 4-nitrophenyl phosphate (with 0.5 M NaCl, at pH 8.0 and 25°C); 243 s-1 for 4-nitrophenyl phosphate (with 0.5 M NaCl, at pH 9.0 and 25°C)
kcat/KM: 67 mM-1 s-1 for 4-nitrophenyl phosphate (with 0.5 M NaCl, at pH 10.5 and 25°C); 170 mM-1 s-1 for 4-nitrophenyl phosphate (at pH 10.5 and 25°C); 1400 mM-1 s-1 for 4-nitrophenyl phosphate (at pH 8.0 and 25°C); 4000 mM-1 s-1 for 4-nitrophenyl phosphate (with 0.5 M NaCl, at pH 9.0 and 25°C); 5500 mM-1 s-1 for 4-nitrophenyl phosphate (at pH 9.0 and 25°C); 5600 mM-1 s-1 for 4-nitrophenyl phosphate (with 0.5 M NaCl, at pH 8.0 and 25°C)
pH optimum: 9 (the pH-activity profile shows two maxima at approximately pH 9.0 and 10.2); 10.2 (the pH-activity profile shows two maxima at approximately pH 9.0 and 10.2)
Thermal stability: 30 °C (the enzyme has a half-life of less than 1 min when heated at 30°C with no additional ions in the buffer)
Cloning: expressed in Escherichia coli Lemo21-(DE3) cells

Hjoerleifsson, J.G.; Asgeirsson, B. Cold-active alkaline phosphatase is irreversibly transformed into an inactive dimer by low urea concentrations (2016), Biochim. Biophys. Acta, 1864, 755-765 .
Organisms: Vibrio splendidus
Substrates and products: 4-nitrophenyl phosphate + H2O -> 4-nitrophenol + phosphate
Metals and ions: Mg2+ (contains Mg2+)
KM: 0.194 mM for 4-nitrophenyl phosphate (mutant enzyme W475F, at pH 9.8 and 10°C); 0.194 mM for 4-nitrophenyl phosphate (wild type enzyme, at pH 9.8 and 10°C); 0.212 mM for 4-nitrophenyl phosphate (mutant enzyme W512F, at pH 9.8 and 10°C); 0.218 mM for 4-nitrophenyl phosphate (mutant enzyme F355W, at pH 9.8 and 10°C); 0.218 mM for 4-nitrophenyl phosphate (mutant enzyme W155F, at pH 9.8 and 10°C); 0.239 mM for 4-nitrophenyl phosphate (mutant enzyme W301F, at pH 9.8 and 10°C); 0.252 mM for 4-nitrophenyl phosphate (mutant enzyme W460Y, at pH 9.8 and 10°C); 0.354 mM for 4-nitrophenyl phosphate (mutant enzyme W460F, at pH 9.8 and 10°C); 0.462 mM for 4-nitrophenyl phosphate (mutant enzyme W274F, at pH 9.8 and 10°C)
kcat: 44 s-1 for 4-nitrophenyl phosphate (mutant enzyme W475F, at pH 9.8 and 10°C); 65 s-1 for 4-nitrophenyl phosphate (mutant enzyme W460F, at pH 9.8 and 10°C); 125 s-1 for 4-nitrophenyl phosphate (mutant enzyme W155F, at pH 9.8 and 10°C); 137 s-1 for 4-nitrophenyl phosphate (mutant enzyme W301F, at pH 9.8 and 10°C); 255 s-1 for 4-nitrophenyl phosphate (mutant enzyme F355W, at pH 9.8 and 10°C); 275 s-1 for 4-nitrophenyl phosphate (mutant enzyme W460Y, at pH 9.8 and 10°C); 300 s-1 for 4-nitrophenyl phosphate (mutant enzyme W274F, at pH 9.8 and 10°C); 302 s-1 for 4-nitrophenyl phosphate (wild type enzyme, at pH 9.8 and 10°C); 313 s-1 for 4-nitrophenyl phosphate (mutant enzyme W512F, at pH 9.8 and 10°C)
kcat/KM: 184 mM-1 s-1 for 4-nitrophenyl phosphate (mutant enzyme W460F, at pH 9.8 and 10°C); 230 mM-1 s-1 for 4-nitrophenyl phosphate (mutant enzyme W475F, at pH 9.8 and 10°C); 573 mM-1 s-1 for 4-nitrophenyl phosphate (mutant enzyme W155F, at pH 9.8 and 10°C); 573 mM-1 s-1 for 4-nitrophenyl phosphate (mutant enzyme W301F, at pH 9.8 and 10°C); 650 mM-1 s-1 for 4-nitrophenyl phosphate (mutant enzyme W274F, at pH 9.8 and 10°C); 869 mM-1 s-1 for 4-nitrophenyl phosphate (mutant enzyme W460Y, at pH 9.8 and 10°C); 1170 mM-1 s-1 for 4-nitrophenyl phosphate (mutant enzyme F355W, at pH 9.8 and 10°C); 1480 mM-1 s-1 for 4-nitrophenyl phosphate (mutant enzyme W512F, at pH 9.8 and 10°C); 1560 mM-1 s-1 for 4-nitrophenyl phosphate (wild type enzyme, at pH 9.8 and 10°C)
Variants: F355W (the mutant shows slightly reduced catalytic efficiency compared to the wild type enzyme); R336L (the mutant shows extreme thermo-instability and its activity drops by half at 0.1 M of urea within 1.5 h); W155F (the mutant shows reduced catalytic efficiency compared to the wild type enzyme); W274F (the mutant shows reduced catalytic efficiency compared to the wild type enzyme); W301F (the mutant shows reduced catalytic efficiency compared to the wild type enzyme); W460F (the mutant shows reduced catalytic efficiency compared to the wild type enzyme); W460I (inactive); W460Y (the mutant shows reduced catalytic efficiency compared to the wild type enzyme); W475F (the mutant shows reduced catalytic efficiency compared to the wild type enzyme); W512F (the mutant shows wild type activity)
Subunits: homodimer
Thermal stability: 51 °C (melting temperature)
Stability: the enzyme is irreversibly transformed into an inactive dimer by low urea concentrations
Storage: 25°C, 25 mM MOPS buffer, pH 8.0 with 500 mM NaCl, 2 days, no loss of activity
Cloning: expressed in Escherichia coli LMG194 cells
Purification: Strep-Tactin affinity column chromatography, and Superdex 200 gel filtration